Pgr, progesterone receptor (Rattus norvegicus)

Lipid-related gene in the LIPID MAPS Proteome Database (LMP012478). Gene ID 25154. UniProt Q63449.

Map Location: 8q11
Summary: receptor for progesterone; regulates glutamic acid decarboxylase expression in the hypothalamus during proestrus; may mediate production of the GnRH and LH surge [RGD, Feb 2006]
Function: The steroid hormones and their receptors are involved in the regulation of eukaryotic gene expression and affect cellular proliferation and differentiation in target tissues. Progesterone receptor isoform is involved in activation of c-SRC/MAPK signaling on hormone stimulation (By similarity)
Ptm: Palmitoylated by ZDHHC7 and ZDHHC21. Palmitoylation is required for plasma membrane targeting and for rapid intracellular signaling via ERK and AKT kinases and cAMP generation (By similarity)
Ptm: Phosphorylated on multiple serine sites. Several of these sites are hormone-dependent. Phosphorylation on Ser-293 is highly hormone-dependent and modulates ubiquitination and sumoylation on Lys-387. Phosphorylation on Ser-344 also requires induction by hormone. Basal phosphorylation on Ser-82, Ser-190 and Ser-399 is increased in response to progesterone and can be phosphorylated in vitro by the CDK2-A1 complex. Increased levels of phosphorylation on Ser-399 also in the presence of EGF, heregulin, IGF, PMA and FBS. Phosphorylation at this site by CDK2 is ligand-independent, and increases nuclear translocation and transcriptional activity. Phosphorylation at Ser-293, but not at Ser-190, is impaired during the G(2)/M phase of the cell cycle. Phosphorylation on Ser-344 by ERK1/2 MAPK is required for interaction with SP1 (By similarity)
Ptm: Sumoylation is hormone-dependent and represses transcriptional activity. Sumoylation on all three sites is enhanced by PIAS3. Desumoylated by SENP1. Sumoylation on Lys-387, the main site of sumoylation, is repressed by ubiquitination on the same site, and modulated by phosphorylation at Ser-293 (By similarity)
Ptm: Ubiquitination is hormone-dependent and represses sumoylation on the same site. Promoted by MAPK-mediated phosphorylation on Ser-293 (By similarity)
Similarity: Belongs to the nuclear hormone receptor family. NR3 subfamily
Similarity: Contains 1 nuclear receptor DNA-binding domain
Subcellular Location: Nucleus. Cytoplasm. Note=Nucleoplasmic shuttling is both homone- and cell cycle-dependent. On hormone stimulation, retained in the cytoplasm in the G(1) and G(2)/M phases (By similarity)
Subunit: Interacts with SMARD1 and UNC45A. Interacts with CUEDC2; the interaction promotes ubiquitination, decreases sumoylation, and repesses transcriptional activity. Interacts with PIAS3; the interaction promotes sumoylation of PR in a hormone-dependent manner, inhibits DNA-binding, and alters nuclear export. Interacts with SP1; the interaction requires ligand-induced phosphorylation on Ser-344. Interacts with PRMT2 (By similarity)
KEGG pathways: Oocyte meiosis; Progesterone-mediated oocyte maturation
Reactome pathways: Gene Expression; Generic Transcription Pathway; Nuclear Receptor transcription pathway; Nuclear signaling by ERBB4; Signaling by ERBB4; Signal Transduction
GO function: hormone binding (IMP); sequence-specific DNA binding (IDA); sequence-specific DNA binding transcription factor activity (IEA); steroid binding (IMP); steroid hormone receptor activity (IMP); zinc ion binding (IEA)
GO process: cellular response to follicle-stimulating hormone stimulus (IEP); cellular response to gonadotropin stimulus (IEP); cellular response to luteinizing hormone stimulus (IEP); diterpenoid metabolic process (IEP); estrous cycle phase (IEP); female mating behavior (IMP); luteinization (IEP); negative regulation of apoptotic process (IMP); negative regulation of transcription, DNA-templated (IEP); positive regulation of cell proliferation (IDA); positive regulation of smooth muscle cell migration (IMP); positive regulation of transcription, DNA-templated (IDA); response to cocaine (IDA); response to estrogen (IEP); response to progesterone (IEP); transcription, DNA-templated (IEA)
GO component: axon (IDA); axon terminus (IDA); cytoplasm (IDA); cytosol (IDA); dendrite (IDA); dendritic spine (IDA); endoplasmic reticulum (IDA); mitochondrion (IDA); neuron projection (IDA); nucleus (IDA); perikaryon (IDA); plasma membrane (IDA)
Domains: Nuclear hormone receptor, ligand-binding; Nuclear hormone receptor, ligand-binding, core; Progesterone receptor; Steroid hormone receptor; Zinc finger, NHR/GATA-type; Zinc finger, nuclear hormone receptor-type